Phosphorylation of ubiquitin on mitochondria acts on both recruitment and activation
Structural basis for feedforward control in the PINK1/Parkin pathway. Véronique Sauvé, et al. EMBO J. 2022 Jun;41(12):e109460. PMC9194792, F7

Accumulation of PINK1 leads to phosphorylation of ubiquitin on damaged mitochondria and recruitment of inactive parkin. Parkin can be activated through one of two ways. It can bind a second phosphorylated ubiquitin molecule or it can be phosphorylated on its Ubl domain. In the first case, the activation signal (pUb) is fixed and pre‐set, while in the second, it depends on the interaction between PINK1 and parkin. Both paths lead to a conformational change in which binding of pUb or pUbl to RING0 releases the catalytic RING2 domain (R2). Upon activation, parkin adds more ubiquitin molecules to the mitochondrial surface, which generates a positive feedback cycle of PINK1 activity and parkin recruitment. Phosphorylation sites are represented by red circles, and the parkin active‐site cysteine by yellow sphere when inactive and a star when active.
